Organism: Caenorhabditis elegans

Receptors in cell-cell communication lists:
daf-2 (Insulin-like receptor): listed by Armingol 2022; Insulin signaling; secreted; ILP to IGFR; literature supported

Ligand: ins-17
Protein name: Insulin-like peptide 17